A0A0N4SVC8
Organism: Mus musculus

Receptors in cell-cell communication lists:
Plaur (Urokinase plasminogen activator surface receptor): listed by OmniPath ligrecextra; PMID 12194987, 11384978